CDC23: innate immunity interactions
Curated in InnateDB. Organism: Homo sapiens.

BYSL interacts with CDC23 (physical association). two hybrid, PMID 25416956